Curated chemical-gene interactions, Comparative Toxicogenomics Database (part 1 of 2)
Organism: Homo sapiens

The compound results in increased expression of mRNA:
- ABCC10, ARHGEF18, BBC3, BRD1, BRD8, CCR2, CEBPD, CLCN7, DDX23, DICER1, DYNC1LI2, EHD1, FOXO3, FZR1, IL4R, INTS6, KAZN, MT1G, NAB2, NCLN, NKX3-2, OGT, PPP2R2D, REPIN1, RGP1, SIDT2, SLC12A9, SLC30A1, SLC9A6, SPG7, SYNRG, TBC1D8, TNS3, TSC22D1, UBE2I, UGCG, VPS33B, WIPF2, YJU2B, ZFP36, ZFP64, ZFTA, ZNF764, ZNF816 (PMID 12756304)
- ADM, AFDN, AKR1C2, ANGPT4, BAZ1B, BDNF, CABP4, CD8B, CXCL5, DTX3, EFNA1, EGLN1, EPHA7, FOXN4, HILPDA, HMGCS2, HMOX1, HSPA1L, IFT57, JPH3, LYZL2, MAGI1, MAPK7, MYEF2, NCR2, NSMAF, PCDHB14, PFKFB3, PPP1R3C, PRR3, RAB20, SCAND2P, SEMA6B, SERTAD4, SLC6A2, SOCS2, TAS2R40, TLL2, ZNF233 (PMID 16330358)
- ACADS, BLK, CD22, CNBP, EMID1, ERCC1, KAT8, MAL, MT1E, MT1F, MT1H, MT1L, MT1X, PGK1, PTGES2, UNC119 (PMID 15226459)
- IFNGR1, IQGAP2, MRPL12, MX2, NECAB2, NEFM, PTPRN, RPS6KA2, RPS6KA6, RRH, S100P, SCG3, SLCO1C1, STAT1, TSR1 (PMID 19013360)
- CD209, FCGR3B, ITGAM, MRC1 (PMID 32712770)
- G6PD, MT1A, MTF1 (PMID 17018880)
- FOS, MT2A (PMID 10362023)
- IFNG, IL2 (PMID 21333516)
- HSPA1A (PMID 17244614)
- HSPA1B (PMID 23274768)
- MT1B (PMID 22722935)
- SLC11A2 (PMID 19306086)
- SLC39A1 (PMID 25162517)

The compound results in decreased expression of mRNA:
- ABCC9, ALDOB, AP2B1, APBB1, APC2, APRT, ARHGEF3, BBS9, CCND1, CLCNKB, CRLF3, DHX58, DSTN, EDA, EGFL7, ESD, EXOSC7, FAM13A, FEZ1, GDNF, GNG11, H2AZ2, HLA-C, HLA-DPB1, HOXD1, HRH4, HS2ST1, HSD11B1, HSPA4, IFI27, IFI6, IGHM, LAMA4, MBNL2, MTHFD1, NFKBIB, NPAS2, PDE8A, PFKM, PGAP2, PHF7, PLCH1, PNMA2, POU4F2, PSMB2, PSMC5, RACK1, RASGRF1, RB1, RIMS2, ROR1, SEPTIN11, SERINC1, SHFL, SPTBN1, SRSF5, STEAP4, TBXA2R, TMEM184C, TREM1, UBE2G2, WDR13, ZDHHC14 (PMID 12756304)
- ABHD5, CADM1, CAPN10, CHRM3, CIB3, COMMD10, DCAF8, ERGIC3, IL23R, IL24, IL6ST, KIR3DL2, KLRC3, LPIN2, MAP3K13, MOG, MPHOSPH6, MST1, PDLIM7, PLPPR1, RRP4, SAG, SESN3, SNRK, TBX3, TLL1, TRIM31, USP44, WNK2, ZNF544, ZSCAN23 (PMID 16330358)
- BAG1, CEP15, DYNC1H1, FABP5, FADS1, GADD45A, PTS, RO60, SLC39A1, WDR46 (PMID 15226459)
- CXCL2, H2BC12, LILRA5, PTCRA, SEPTIN8, SORD, TXNDC12 (PMID 19013360)
- CXCL8, IL1A, IL1B, IL32, IL6 (PMID 22722935)

The compound affects the expression of protein:
- ACTB, ACTG1, ANXA2, CCT4, EEF1A1, EIF4A2, ENO3, FSCN1, HNRNPA1, HSP90AA1, PA2G4, PPP2R1B, RACK1, RNH1, SRSF7, TUBB4A (PMID 25162517)

The compound results in increased phosphorylation of protein:
- MAP2K1, MAP2K2, MAPK1, MAPK3 (PMID 11943669)
- ATF2, JUN (PMID 9728050)
- FOXO1, FOXO4 (PMID 16973122)
- AKT1 (PMID 15355987)
- CREB1 (PMID 21333516)
- EGFR (PMID 10564177)
- MAPK8 (PMID 16606632)

The compound results in increased activity of protein:
- HSF1, MTF1 (PMID 16460681)
- ELK1 (PMID 10564177)
- JUN (PMID 16606632)
- MRAS (PMID 11943669)
- TRPV1 (PMID 17567713)

The compound results in increased expression of protein:
- MTF1, SLC30A1 (PMID 25162517)
- CDKN1A (PMID 15001399)
- HSPA1A (PMID 16239242)
- SLC11A2 (PMID 19306086)

The compound results in decreased activity of protein:
- KLK8 (PMID 16800733)
- PTPN1 (PMID 10460753)
- RELA (PMID 16606632)
- SRC (PMID 16410015)

The compound results in decreased degradation of mRNA:
- RNY1, RNY3, RNY4, RNY5 (PMID 10455152)

The compound affects the expression of mRNA:
- CREB1, NFKB1, TNF (PMID 20385217)

The compound affects the localization of protein:
- HSPA1A, HSPA8 (PMID 16239242)
- FOXO1 (PMID 16973122)

The compound results in increased cleavage of protein:
- CASP3, PARP1 (PMID 16799065)

The compound results in increased secretion of protein:
- CXCL8 (PMID 9728050)
- IL1B (PMID 14650623)

The compound results in decreased expression of protein:
- SLC39A1 (PMID 25162517)

The compound results in decreased degradation of protein:
- SNRNP70 (PMID 10455152)

Interactions in context:
- the compound inhibits the reaction [Copper Sulfate inhibits the reaction [Chenodeoxycholic Acid results in increased expression of ABCB11 mRNA]] (PMID 26241054)
- the compound inhibits the reaction [Edetic Acid results in decreased activity of ACE protein] (PMID 28544013)
- Acetylcysteine inhibits the reaction [[the compound co-treated with prolinedithiocarbamate] affects the localization of AIFM1 protein] (PMID 18951928)
- N,N,N',N'-tetrakis(2-pyridylmethyl)ethylenediamine inhibits the reaction [[the compound co-treated with prolinedithiocarbamate] affects the localization of AIFM1 protein] (PMID 18951928)
- [the compound co-treated with prolinedithiocarbamate] affects the localization of AIFM1 protein (PMID 18951928)
- 2-(4-morpholinyl)-8-phenyl-4H-1-benzopyran-4-one inhibits the reaction [the compound results in increased phosphorylation of and results in increased activity of AKT1 protein] (PMID 16973122)
- IGF1R mutant form inhibits the reaction [the compound results in increased phosphorylation of AKT1 protein] (PMID 19946718)
- Wortmannin inhibits the reaction [the compound results in increased phosphorylation of AKT1 protein] (PMID 15355987)
- Wortmannin inhibits the reaction [the compound results in increased phosphorylation of and results in increased activity of AKT1 protein] (PMID 16973122)
- the compound results in increased phosphorylation of and results in increased activity of AKT1 protein (PMID 16973122)
- [the compound co-treated with ATP7B gene mutant form] results in decreased activity of CAT protein (PMID 24368744)
- the compound inhibits the reaction [ATP7B gene mutant form results in decreased abundance of Copper] (PMID 24368744)
- the compound inhibits the reaction [ATP7B gene mutant form results in decreased abundance of Glutathione] (PMID 24368744)
- the compound inhibits the reaction [ATP7B gene mutant form results in decreased expression of CP protein] (PMID 24368744)
- [the compound binds to azilsartan] which results in increased expression of BAX protein (PMID 29408668)
- the compound inhibits the reaction [Hydrogen Peroxide results in decreased expression of BCL2 protein] (PMID 20096349)
- [the compound binds to azilsartan] which results in decreased expression of BCL2L1 protein (PMID 29408668)
- 6-hydroxy-2,5,7,8-tetramethylchroman-2-carboxylic acid inhibits the reaction [the compound results in increased cleavage of CASP3 protein] (PMID 16799065)
- gluconic acid promotes the reaction [the compound inhibits the reaction [Aflatoxin B1 results in increased expression of CASP3 mRNA]] (PMID 27017951)
- Metipranolol inhibits the reaction [the compound results in increased cleavage of CASP3 protein] (PMID 16799065)
- the compound inhibits the reaction [Aflatoxin B1 results in increased expression of CASP3 mRNA] (PMID 27017951)
- the compound inhibits the reaction [Hydrogen Peroxide results in increased activity of CASP3 protein] (PMID 20096349)
- [gluconic acid co-treated with the compound] inhibits the reaction [Aflatoxin B1 results in increased expression of CASP8 mRNA] (PMID 27017951)
- the compound inhibits the reaction [Aflatoxin B1 results in increased expression of CASP8 mRNA] (PMID 27017951)
- [the compound binds to azilsartan] which results in increased expression of CASP9 protein (PMID 29408668)
- the compound inhibits the reaction [Disulfiram results in decreased expression of CAT mRNA] (PMID 32712770)
- [the compound co-treated with Disulfiram] inhibits the reaction [Lipopolysaccharides results in increased secretion of CCL2 protein] (PMID 32712770)
- [the compound co-treated with Disulfiram] results in decreased expression of CD163 mRNA (PMID 32712770)
- [the compound co-treated with Disulfiram] results in decreased expression of CD36 mRNA (PMID 32712770)
- the compound inhibits the reaction [CNTF protein results in increased phosphorylation of STAT1 protein] (PMID 16896058)
- the compound inhibits the reaction [CNTF protein results in increased phosphorylation of STAT3 protein] (PMID 16896058)
- 4-(4-fluorophenyl)-2-(4-hydroxyphenyl)-5-(4-pyridyl)imidazole inhibits the reaction [the compound results in increased phosphorylation of CREB1 protein] (PMID 21333516)
- the compound inhibits the reaction [TNF protein results in increased expression of CXCL8 mRNA] (PMID 22722935)
- the compound inhibits the reaction [TNF protein results in increased secretion of CXCL8 protein] (PMID 16606632)
- the compound promotes the reaction [IL1A protein results in increased expression of CXCL8 mRNA] (PMID 22722935)
- CYP2E1 results in increased susceptibility to [Arachidonic Acid co-treated with the compound] (PMID 12566070)
- the compound inhibits the reaction [CYP2E1 results in increased susceptibility to Arachidonic Acid] (PMID 12566070)
- the compound inhibits the reaction [CYP2E1 results in increased susceptibility to Buthionine Sulfoximine] (PMID 12566070)
- 4-((3-bromophenyl)amino)-6,7-dimethoxyquinazoline inhibits the reaction [the compound results in increased phosphorylation of EGFR protein] (PMID 16410015)
- the compound results in increased phosphorylation of and results in increased activity of EGFR protein (PMID 16410015)
- 2-(2-amino-3-methoxyphenyl)-4H-1-benzopyran-4-one inhibits the reaction [the compound results in increased activity of ELK1 protein] (PMID 10564177)
- Wortmannin inhibits the reaction [the compound affects the localization of FOXO1 protein] (PMID 16973122)
- Wortmannin inhibits the reaction [the compound results in increased phosphorylation of FOXO1 protein] (PMID 16973122)
- Wortmannin inhibits the reaction [the compound results in increased phosphorylation of FOXO4 protein] (PMID 16973122)
- the compound promotes the reaction [Nitroprusside results in increased expression of G6PD mRNA] (PMID 17018880)
- [Disulfiram co-treated with the compound] results in increased expression of HMOX1 mRNA (PMID 32712770)
- MTF1 protein affects the reaction [[the compound results in increased abundance of Zinc] which results in increased expression of HMOX1 mRNA] (PMID 32661532)
- the compound promotes the reaction [HSF1 protein binds to HMOX1 promoter] (PMID 17244614)
- [the compound results in increased abundance of Zinc] which results in increased expression of HMOX1 mRNA (PMID 32661532)
- the compound promotes the reaction [HSF1 protein binds to HSPA1A enhancer] (PMID 16460681)
- the compound promotes the reaction [HSF1 protein binds to HSPA1A promoter] (PMID 17244614)
- the compound promotes the reaction [MTF1 protein binds to HSF1 protein] (PMID 16460681)
- the compound inhibits the reaction [TNF protein results in increased secretion of ICAM1 protein] (PMID 16606632)
- 4-(4-fluorophenyl)-2-(4-hydroxyphenyl)-5-(4-pyridyl)imidazole inhibits the reaction [the compound results in increased expression of IFNG mRNA] (PMID 21333516)
- the compound inhibits the reaction [IFNG protein results in increased secretion of TNF protein] (PMID 7747530)
- the compound inhibits the reaction [nickel sulfate results in increased secretion of IFNG protein] (PMID 14650623)
- IGF1R mutant form inhibits the reaction [the compound results in increased phosphorylation of MAPK1 protein] (PMID 19946718)
- IGF1R mutant form inhibits the reaction [the compound results in increased phosphorylation of MAPK3 protein] (PMID 19946718)
- IL1A protein promotes the reaction [the compound results in increased expression of MT1G mRNA] (PMID 22722935)
- the compound inhibits the reaction [TNF protein results in increased expression of IL1A mRNA] (PMID 22722935)
- [Disulfiram co-treated with the compound] inhibits the reaction [Lipopolysaccharides results in increased secretion of IL1B protein] (PMID 32712770)
- the compound inhibits the reaction [nickel sulfate results in increased secretion of IL1B protein] (PMID 14650623)
- the compound inhibits the reaction [TNF protein results in increased expression of IL1B mRNA] (PMID 22722935)
- 4-(4-fluorophenyl)-2-(4-hydroxyphenyl)-5-(4-pyridyl)imidazole inhibits the reaction [the compound results in increased expression of IL2 mRNA] (PMID 21333516)
- Tacrolimus inhibits the reaction [the compound inhibits the reaction [Mitogens results in increased expression of IL2 mRNA]] (PMID 16055081)
- the compound inhibits the reaction [Ionomycin results in increased expression of IL2 mRNA] (PMID 16055081)
- the compound inhibits the reaction [Mitogens results in increased expression of IL2 mRNA] (PMID 16055081)
- the compound inhibits the reaction [Mitogens results in increased secretion of IL2 protein] (PMID 16055081)
- the compound inhibits the reaction [Tetradecanoylphorbol Acetate results in increased expression of IL2 mRNA] (PMID 16055081)
- [Disulfiram co-treated with the compound] inhibits the reaction [Lipopolysaccharides results in increased secretion of IL6 protein] (PMID 32712770)
- the compound inhibits the reaction [TNF protein results in increased expression of IL6 mRNA] (PMID 22722935)
- the compound inhibits the reaction [TNF protein results in increased secretion of IL6 protein] (PMID 16606632)
- the compound inhibits the reaction [TNF protein results in increased secretion of IL6ST protein] (PMID 16606632)
- N,N,N',N'-tetrakis(2-pyridylmethyl)ethylenediamine inhibits the reaction [the compound results in increased activity of JUN protein] (PMID 16606632)
- 4-((3-bromophenyl)amino)-6,7-dimethoxyquinazoline inhibits the reaction [the compound results in increased phosphorylation of MAP2K1 protein] (PMID 10564177)
- MRAS mutant form inhibits the reaction [the compound results in increased phosphorylation of MAP2K1 protein] (PMID 11943669)
- the compound results in increased phosphorylation of and results in increased activity of MAP2K1 protein (PMID 10564177)
- 4-((3-bromophenyl)amino)-6,7-dimethoxyquinazoline inhibits the reaction [the compound results in increased phosphorylation of MAP2K2 protein] (PMID 10564177)
- MRAS mutant form inhibits the reaction [the compound results in increased phosphorylation of MAP2K2 protein] (PMID 11943669)
- the compound results in increased phosphorylation of and results in increased activity of MAP2K2 protein (PMID 10564177)
- 1,2-bis(2-aminophenoxy)ethane N,N,N',N'-tetraacetic acid acetoxymethyl ester inhibits the reaction [the compound results in increased phosphorylation of MAPK1 protein] (PMID 15355987)
- 1-(6-((3-methoxyestra-1,3,5(10)-trien-17-yl)amino)hexyl)-1H-pyrrole-2,5-dione inhibits the reaction [the compound results in increased phosphorylation of MAPK1 protein] (PMID 15355987)
- 2-(2-amino-3-methoxyphenyl)-4H-1-benzopyran-4-one inhibits the reaction [the compound results in increased phosphorylation of MAPK1 protein] (PMID 10564177, 15355987)
- KN 62 inhibits the reaction [the compound results in increased phosphorylation of MAPK1 protein] (PMID 15355987)
- KN 93 inhibits the reaction [the compound results in increased phosphorylation of MAPK1 protein] (PMID 15355987)
- KN 93 promotes the reaction [Wortmannin inhibits the reaction [the compound results in increased phosphorylation of MAPK1 protein]] (PMID 15355987)
- MRAS mutant form inhibits the reaction [the compound results in increased phosphorylation of MAPK1 protein] (PMID 11943669)
- U 0126 inhibits the reaction [the compound results in increased phosphorylation of MAPK1 protein] (PMID 15355987)
- Wortmannin inhibits the reaction [the compound results in increased phosphorylation of MAPK1 protein] (PMID 15355987)
- Wortmannin promotes the reaction [KN 93 inhibits the reaction [the compound results in increased phosphorylation of MAPK1 protein]] (PMID 15355987)
- the compound results in increased phosphorylation of and results in increased activity of MAPK1 protein (PMID 10564177, 9728050)
- 1,2-bis(2-aminophenoxy)ethane N,N,N',N'-tetraacetic acid acetoxymethyl ester inhibits the reaction [the compound results in increased phosphorylation of MAPK3 protein] (PMID 15355987)
- 1-(6-((3-methoxyestra-1,3,5(10)-trien-17-yl)amino)hexyl)-1H-pyrrole-2,5-dione inhibits the reaction [the compound results in increased phosphorylation of MAPK3 protein] (PMID 15355987)
- 2-(2-amino-3-methoxyphenyl)-4H-1-benzopyran-4-one inhibits the reaction [the compound results in increased phosphorylation of MAPK3 protein] (PMID 10564177, 15355987)

Compound: Zinc Sulfate (MeSH D019287)
